Automatic matches of the figure's words to Homo sapiens gene names (unchecked): ACY1, SLC22A7, SLC22A6, SLC22A8, ABCC3, ABCC2, ABCG2, SLC22A11, CYP2C9, CYP2C8, CYP2C19, CYP3A4, CYP2C18, GSTA1, GSTP1
Automatic matches of the figure's words to Mus musculus gene names (unchecked): Acy1, Slc22a7, Slc22a6, Slc22a8, Abcc3, Abcc2, Abcg2, Gsta1, Gstp1

Caption: Diclofenac transport and metabolism (adopted from PharmGKB pathway images at https://www.pharmgkb.org/pathway/PA166163705 under the Creative Commons BY-SA 4.0 license)
Paper: Drug-drug-gene Interactions as Mediators of Adverse Drug Reactions to Diclofenac and Statins: A Case Report and Literature Review. Nada Božina, et al. Arh Hig Rada Toksikol. 2021 Jun;72(2):114-128. PMC8265195, F3
Pathway figure: Drug-drug-gene Interactions as Mediators of Adverse Drug Reactions to Diclofenac and Statins: A Case Report and Literature Review
